MIR520B (microRNA 520b)
Signalling relations curated in SPIKE. Organism: Homo sapiens.

Downstream: MIR520B inhibits (-) MICA. Luciferase activity assay [Yadav 2009, PMID 19109132]